2-oxoglutarate decarboxylation to succinyl-CoA

Organisms with evidence: Bacillus subtilis, Deinococcus radiodurans, Escherichia coli K-12 substr. MG1655, Geobacillus stearothermophilus, Homo sapiens, Mus musculus, Pseudomonas aeruginosa, Pseudomonas putida, Rattus norvegicus, Sulfolobus solfataricus, Synechocystis
Source: MetaCyc

Identifier: PWY-5084
Synonyms: 2-oxoglutarate decarboxylation to succinyl-CoA,2-oxoglutarate dehydrogenase complex,2-ketoglutarate dehydrogenase complex,2-oxoglutarate dehydrogenase system,2-ketoglutarate dehydrogenase system; α-ketoglutarate dehydrogenase system
Pathway class: Respiration
Expected taxonomic range: Eukaryota; Bacteria; Archaea
Key reactions: 2-oxoglutarate decarboxylase
References: PMID 9655933, 12795594, 12411477, 11752427

Summary:
General Background

2-oxo acid dehydrogenase complexes convert 2-oxo acids to the corresponding acyl-CoA derivatives and produce NADH and CO2 in an irreversible reaction. Five members of this family are known at present, including the pyruvate dehydrogenase complex (PDHC), the 2-oxoglutarate dehydrogenase complex (OGDHC - this pathway), the branched-chain α-keto acid dehydrogenase complex (BCDHC), the glycine cleavage complex (GDHC), and the acetoin dehydrogenase complex (ADHC). They all function at strategic points in (usually aerobic) catabolic pathways and are subject to stringent control [PMID 9655933].

With the exception of GDHC, the 2-oxo acid dehydrogenase complexes share a common structure. They consist of three main components, namely a 2-oxo acid dehydrogenase (E1), a dihydrolipoamide acyltransferase (E2), and dihydrolipoamide dehydrogenase (E3). In Gram-positive bacteria and mitochondria, the E1 component is a heterodimer composed of two subunits, while in Gram-negative bacteria it is made of a single type of subunit.

In all cases described so far, many copies of each subunit assemble to form the full complex. For example, the Escherichia coli K-12 pyruvate dehydrogenase comprises 24, 24, and 12 units of the E1, E2, and E3 components, respectively. The core of the complex is made of either 24 (Gram-negative bacteria) or 60 (mitochondria) E2 units, which contain the lipoyl active site in the form of lipoyllysine, as well as binding sites for the other two subunits. E1, which contains a thiamine diphosphate cofactor, catalyzes the binding of the 2-oxo acid to the lipoyl group of E2, which then transfers an acyl group (the nature of the acyl group depends on the particular enzyme) to coenzyme A, forming an acyl-CoA. During this transfer, the lipoyl group is reduced to dihydrolipoyl. E3 then transfers the protons to NAD, forming NADH and restoring the dihydrolipoyllysine group back to lipoyllysine.

Cryoelectron microscopy of PDHC from Geobacillus stearothermophilus [PMID 12411477] and ox kidney [PMID 11752427] has revealed that the E2 inner core is surrounded by an outer shell of E1 and E3 components, with the lipoyl domains confined to the annular space between them where they must make successive journeys between the three types of active sites (E1-E3), which are physically far apart [PMID 12795594].

About This Pathway

The pathway illustrated here presents the reactions catalyzed by the 2-oxoglutarate dehydrogenase complex, a key enzyme of the TCA cycle I (prokaryotic). These reactions can be summarized by the general reaction

2-oxoglutarate + coenzyme A + NAD+ → succinyl-CoA + CO2 + NADH

which is the form commonly found in the TCA cycle.

Reactions in order:
1. coenzyme A + a [2-oxoglutarate dehydrogenase E2 protein] N6-S-succinyldihydrolipoyl-L-lysine => succinyl-CoA + a [2-oxoglutarate dehydrogenase E2 protein] N6-dihydrolipoyl-L-lysine (EC 2.3.1.61; RXN0-1147)
   enzyme: dihydrolipoyltranssuccinylase [Escherichia coli], encoded by sucB (b0727), sucB
   enzyme: dihydrolipoyllysine-residue succinyltransferase [Homo sapiens], encoded by DLST (P36957)
   follows step 3
2. a [2-oxoglutarate dehydrogenase E2 protein] N6-dihydrolipoyl-L-lysine + NAD+ => a [2-oxoglutarate dehydrogenase E2 protein] N6-lipoyl-L-lysine + NADH + H+ (EC 1.8.1.4; RXN-7716)
   enzyme: dihydrolipoate dehydrogenase [Escherichia coli], encoded by lpd (b0116); cofactors: FAD; located in inner membrane (sensu Gram-negative Bacteria), cytosol
   enzyme: dihydrolipoyltranssuccinylase N6-(dihydrolipoyl)lysine:NAD+ oxidoreductase [Bacillus subtilis], encoded by pdhD (BSU14610)
   enzyme: dihydrolipoamide dehydrogenase, gene not recorded
   enzyme: dihydrolipoyl dehydrogenase [Homo sapiens], encoded by DLD (P09622); cofactors: FAD; located in mitochondrial lumen
   enzyme: dihydrolipoyltranssuccinylase N6-(dihydrolipoyl)lysine:NAD+ oxidoreductase [Synechococcus elongatus], encoded by Synpcc7942_1198
3. 2-oxoglutarate + a [2-oxoglutarate dehydrogenase E2 protein] N6-lipoyl-L-lysine + H+ => a [2-oxoglutarate dehydrogenase E2 protein] N6-S-succinyldihydrolipoyl-L-lysine + CO2 (EC 1.2.4.2; 2OXOGLUTDECARB-RXN)
   enzyme: oxoglutarate dehydrogenase [Homo sapiens], encoded by OGDH (Q02218); cofactors: thiamine diphosphate
   enzyme: 2-oxoglutarate decarboxylase [Escherichia coli], encoded by sucA (b0726); cofactors: thiamine diphosphate, Mg2+; located in cytosol

Genes (8): sucB, DLST, lpd, pdhD, DLD, Synpcc7942_1198, OGDH, sucA
